6-thioinosine 5'-monophosphate:NAD+ oxidoreductase
KEGG reaction R08240

Equation
6-Thioinosine-5'-monophosphate + NAD+ + H2O <=> 6-Thioxanthine 5'-monophosphate + NADH + H+

Compounds
- H2O (C00001, H2O)
- NAD+ (C00003, C21H28N7O14P2)
- NADH (C00004, C21H29N7O14P2)
- H+ (C00080, H)
- 6-Thioinosine-5'-monophosphate (C04646, C10H13N4O7PS)
- 6-Thioxanthine 5'-monophosphate (C16618, C10H13N4O8PS)

Substrate-product pairs
- NAD+ / NADH (RC00001)
- 6-Thioinosine-5'-monophosphate / 6-Thioxanthine 5'-monophosphate (RC02207)

Pathways
- Drug metabolism - other enzymes (map00983)

Enzymes
- 1.2.1.15 malonate-semialdehyde dehydrogenase (EC 1.1.1.205)

Orthologs
- IMP dehydrogenase (IMPDH, guaB, K00088): human IMPDH1, IMPDH2; budding yeast IMD2, IMD3, IMD4; Arabidopsis AT1G16350, AT1G79470; E. coli guaB
